LDLRAP1, low density lipoprotein receptor adaptor protein 1 (Homo sapiens)

Lipid-related gene in the LIPID MAPS Proteome Database (LMP005380). Gene ID 26119. UniProt Q5SW96.

Synonyms: ARH; ARH1; ARH2; FHCB1; FHCB2
Map Location: 1p36-p35
Summary: The protein encoded by this gene is a cytosolic protein which contains a phosphotyrosine binding (PTD) domain. The PTD domain has been found to interact with the cytoplasmic tail of the LDL receptor. Mutations in this gene lead to LDL receptor malfunction and cause the disorder autosomal recessive hypercholesterolaemia. [provided by RefSeq, Jul 2008]
Disease: Hypercholesterolemia, autosomal recessive (ARH) [MIM:603813]: A familial condition characterized by elevated circulating cholesterol contained in either low-density lipoproteins alone or also in very-low-density lipoproteins. {ECO:0000269 PubMed:11326085}. Note=The disease is caused by mutations affecting the gene represented in this entry.
Function: Adapter protein (clathrin-associated sorting protein (CLASP)) required for efficient endocytosis of the LDL receptor (LDLR) in polarized cells such as hepatocytes and lymphocytes, but not in non-polarized cells (fibroblasts). May be required for LDL binding and internalization but not for receptor clustering in coated pits. May facilitate the endocytocis of LDLR and LDLR-LDL complexes from coated pits by stabilizing the interaction between the receptor and the structural components of the pits. May also be involved in the internalization of other LDLR family members. Binds to phosphoinositides, which regulate clathrin bud assembly at the cell surface. {ECO:0000269 PubMed:15728179}.
Similarity: Contains 1 PID domain. {ECO:0000255 PROSITE- ProRule:PRU00148}.
Subcellular Location: Cytoplasm {ECO:0000269 PubMed:12451172}.
Subunit: Interacts with LDLR. Binds to soluble clathrin trimers. Interacts with AP2B1; the interaction mediates the association with the AP-2 complex. Interacts with VLDLR (By similarity). {ECO:0000250}.
Tissue Specificity: Expressed at high levels in the kidney, liver, and placenta, with lower levels detectable in brain, heart, muscle, colon, spleen, intestine, lung, and leukocytes.
KEGG pathways: Endocytosis
Reactome pathways: Chylomicron-mediated lipid transport; LDL-mediated lipid transport; Lipid digestion, mobilization, and transport; Lipoprotein metabolism; Metabolism; Metabolism of lipids and lipoproteins
GO function: AP-2 adaptor complex binding (IDA); beta-amyloid binding (IPI); clathrin adaptor activity (IDA); clathrin binding (IDA); low-density lipoprotein particle receptor binding (IPI); phosphatidylinositol-4,5-bisphosphate binding (IDA); phosphotyrosine binding (IDA); receptor signaling complex scaffold activity (IMP); signaling adaptor activity (IDA)
GO process: amyloid precursor protein metabolic process (IMP); cholesterol homeostasis (IMP); cholesterol metabolic process (NAS); positive regulation of cholesterol metabolic process (IC); positive regulation of receptor-mediated endocytosis (IMP); positive regulation of signal transduction (IDA); receptor internalization (IMP); receptor-mediated endocytosis (IDA); receptor-mediated endocytosis of low-density lipoprotein particle involved in cholesterol transport (IMP); regulation of establishment of protein localization to plasma membrane (IMP); regulation of protein binding (IMP); transport (NAS)
GO component: axon (ISS); basal plasma membrane (IDA); cytoplasmic side of plasma membrane (IDA); cytosol (IDA); early endosome (IDA); neurofilament (ISS); recycling endosome (IDA)
Domains: PTB/PI domain; Pleckstrin homology-like domain